MAFK (v-maf musculoaponeurotic fibrosarcoma oncogene homolog K (avian))
Signalling relations curated in SPIKE. Organism: Homo sapiens.

- Member of: MAF (family); SMAFs (family)
- Upstream: HDAC3 inhibits (-) MAFK by indirect. Deacetylation pf target genes of CREBBP-NFE2L2 (NRF2). The hipoacetylation mediates
silencing of the corresponding NRF2 targeting genes [Liu 2008, PMID 18241676]
- Interacts with: HIF1A [PMID 18538669]; NFE2L2 [PMID 10747902]; HDAC3 (IP) [PMID 18241676]